Pyrimidine metabolism (SABIO-RK pathway)
Class: Nucleotide Metabolism

1. CDP + Reduced glutaredoxin <-> H2O + dCDP + Oxidized glutaredoxin
   ribonucleoside-diphosphate reductase (EC 1.17.4.1): Escherichia coli
2. H2O + L-gamma-Glutamyl hydroxamate <-> L-Glutamate + Hydroxylamine
   CTP synthase (EC 6.3.4.2): Escherichia coli
3. ATP + H2O + UTP + L-gamma-Glutamyl hydroxamate <-> ADP + Phosphate + L-Glutamate + N4-Hydroxyl-CTP
   CTP synthase (EC 6.3.4.2): Escherichia coli
4. NAD+ + L-Dihydroorotate <-> NADH + H+ + Orotate
   dihydroorotate dehydrogenase (NAD+) (EC 1.3.1.14): Bacillus subtilis; Clostridium oroticum; Enterococcus faecalis pyrDB (P0DH74), pyrK (P0DH76); Lactococcus lactis subsp. lactis pyrK (Q9CFW7), pyrDB (Q9CFW8)
5. O2 + L-Dihydroorotate <-> H2O2 + Orotate
   dihydroorotate dehydrogenase (fumarate) (EC 1.3.98.1): Bacillus subtilis pyrK (P25983), pyrD (P25996); Enterococcus faecalis pyrDA (P59626); Escherichia coli; Lactococcus lactis pyrDA (Q9CFC9); Saccharomyces cerevisiae URA1 (P28272)
   inhibitors (-): 2-Phenyl-4-(4-fluorophenyl)-1,2,4-thiadiazolidine-3,5-dione
   cofactors: 2,3-Dimethoxy-5-methyl-1,4-benzoquinone; 2,6-Dichloroindophenol; Riboflavin-5-phosphate
6. H2O + L-Dihydroorotate <-> N-Carbamoyl-L-aspartate
   dihydroorotase (EC 3.5.2.3): Aquifex aeolicus pyrC (O66990); Clostridium oroticum; Escherichia coli pyrC (P05020); Homo sapiens CAD (P27708); Mesocricetus auratus CAD (P08955); Mus musculus Cad (B2RQC6)
   inhibitors (-): 5-Aminoorotate; 5-Bromoorotate; 5-Fluoroorotate; 5-Iodoorotate; 5-Methylorotate; Orotate
   cofactors: Zn2+
7. Fumarate + L-Dihydroorotate <-> Succinate + Orotate
   dihydroorotate dehydrogenase (fumarate) (EC 1.3.98.1): Enterococcus faecalis pyrDA (P59626); Escherichia coli; Lactococcus lactis; Lactococcus lactis subsp. lactis pyrDA (Q9CFC9); Saccharomyces cerevisiae URA1 (P28272); Saccharomyces kluyveri URA1 (Q7Z892)
   inhibitors (-): 3,4-Dihydroxybenzoate; 3,5-Dihydroxybenzoate
   cofactors: Riboflavin-5-phosphate
8. H2O + Thymine + Acceptor <-> 5-Methylbarbiturate + Reduced acceptor
9. Uracil + Acceptor <-> Barbiturate + Reduced acceptor
10. H2O + Uracil + Acceptor <-> Barbiturate + Reduced acceptor
11. H2O + 2',3'-Cyclic UMP <-> Uridine 3'-phosphate
   pancreatic ribonuclease (EC 4.6.1.18): Balaenoptera physalus; Bos taurus RNASE1 (P61823); Equus caballus RNASE1 (P00674); Sus scrofa RNASE1 (P00671)
12. NAD+ + 5,6-Dihydrothymine <-> NADH + H+ + Thymine
   dihydropyrimidine dehydrogenase (NAD+) (EC 1.3.1.1): Escherichia coli preA (P25889), preT (P76440); Rattus norvegicus
13. H2O + 5,6-Dihydrothymine <-> 3-Ureidoisobutyrate
   dihydropyrimidinase (EC 3.5.2.2): Rattus norvegicus; Saccharomyces kluyveri PYD2 (Q9P903)
14. NADP+ + 5,6-Dihydrothymine <-> H+ + Thymine + NADPH
   dihydropyrimidine dehydrogenase (NADP+) (EC 1.3.1.2): Rattus norvegicus Dpyd (O89000)
   cofactors: FAD; Fe2+
15. H2O + P1,P4-Bis(5'-uridyl) tetraphosphate <-> UTP + UMP
16. Cytidine + dGTP <-> CMP + dGDP
17. Uridine + dGTP <-> UMP + dGDP
18. ATP + Zalcitabine <-> ADP + L-ddCMP
   deoxycytidine kinase (EC 2.7.1.74): Homo sapiens DCK (P27707); Macaca fascicularis; Mus musculus
19. Phosphate + Doxifluridine <-> 5-FU + 5-Deoxy-D-ribose 1-phosphate
   uridine phosphorylase (EC 2.4.2.3): Homo sapiens UPP2 (O95045), UPP1 (Q16831); Mus musculus Upp2 (Q8CGR7)
   thymidine phosphorylase (EC 2.4.2.4): Homo sapiens TYMP (P19971); Mus musculus Tymp (Q99N42)
20. ATP + Pseudouridine <-> ADP + Pseudouridine 5'-phosphate
   pseudouridine kinase (EC 2.7.1.83): Escherichia coli psuK (P30235)
   cofactors: Mg2+
21. 5,10-Methylenetetrahydrofolate + dUMP <-> dTMP + Dihydrofolate
   thymidylate synthase (EC 2.1.1.45): Bacillus subtilis thyA1 (P0CI79), thyA2 (P11044); Bacteriophage T4 TD (P00471); Crithidia fasciculata Q23695; Escherichia coli thyA (P0A884); Homo sapiens TYMS (P04818); Lactobacillus casei thyA (P00469); Leishmania major LmjF06.0860 (P07382); Leishmania tropica; Rattus norvegicus; Toxoplasma gondii Q07422; Trypanosoma cruzi Q27793
   activators (+): Mg2+
   inhibitors (-): 4',5-Dibromopyridoxine; 4',5-Dichloropyridoxine; 5-FU; 5-Fluoro-dUMP; 5-Fluorodeoxypyrimidine; Aminopterin; E-5-(2-Bromovinyl)-2'-deoxyuridine monophosphate; Methotrexate; Pyridoxal phosphate; dCMP
   cofactors: Mg2+
22. 5,10-Methylenetetrahydrofolate + dUMP + FADH2 <-> dTMP + FAD + 5,6,7,8-Tetrahydrofolate
23. H2O + dCMP + 5,10-Methylenetetrahydrofolate <-> 5,6,7,8-Tetrahydrofolate + 2'-Deoxy-5-hydroxymethylcytidine 5'-phosphate
24. H+ + NADPH + 5,10-Methylenetetrahydrofolate + dUMP <-> dTMP + NADP+ + 5,6,7,8-Tetrahydrofolate
   thymidylate synthase (FAD) (EC 2.1.1.148): Chlamydia trachomatis A4IET9; Thermotoga maritima thyX (Q9WYT0)
   thymidylate synthase (EC 1.5.1.3 2.1.1.45): Leishmania major LmjF06.0860 (P07382); Toxoplasma gondii Q07422
   inhibitors (-): Eosin B
25. H2O + L-Glutamine <-> L-Glutamate + NH3
   glutaminase (EC 3.5.1.2): Arabidopsis thaliana ADCS (Q8LPN3); Aspergillus oryzae; Bacillus subtilis glsA2 (O07637), glsA1 (O31465), pdxS (P37527), pdxT (P37528); Escherichia coli ansB (P00805), glsA2 (P0A6W0), glmS (P17169), glsA1 (P77454); Homo sapiens GLS (O94925), GLS2 (Q9UI32); Lactococcus lactis pyrG (Q9CI75); Rattus norvegicus Gls2 (P28492); Saccharomyces cerevisiae SNO1 (Q03144), SNZ1 (Q03148)
   CTP synthase (EC 6.3.4.2): Escherichia coli pyrG (P0A7E5); Lactococcus lactis pyrG (Q9CI75)
   Pentosyltransferases (EC 2.4.2): Saccharomyces cerevisiae HIS7 (P33734)
   glutaminyl-tRNA synthase (glutamine-hydrolysing) (EC 6.3.5.7): Streptococcus pyogenes
   glutamin-(asparagin-)ase (EC 3.5.1.38): Acinetobacter glutaminasificans ansB (P10172)
   Ammonia-lyases (EC 2.4.2 4.3.1): Thermotoga maritima hisF (Q9X0C6), hisH (Q9X0C8)
   amidophosphoribosyltransferase (EC 2.4.2.14): Escherichia coli purF (P0AG16)
   activators (+): 1-(5'-Phosphoribosyl)-5-amino-4-imidazolecarboxamide; 5-(5-Phospho-D-ribosylaminoformimino)-1-(5-phosphoribosyl)-imidazole-4-carboxamide; ATP; D-erythro-1-(Imidazol-4-yl)glycerol 3-phosphate; GTP; L-Glutamyl-tRNA(Gln); N-(5'-Phospho-D-1'-ribulosylformimino)-5-amino-1-(5''-phospho-D-ribosyl)-4-imidazolecarboxamide; N-(hydroxyimino)-5-aminoimidazole-4-carboxamide; NH4+; Phosphate; Phosphoarabinitolyl-formimino-AICAR-phosphate
   inhibitors (-): Acivicin; Ampicillin; Bis-2-(5-phenylacetimido-1,2,4-thiadiazol-2-yl)ethyl sulfide; Mg2+; Mn2+; N-(5'-Phospho-D-1'-ribulosylformimino)-5-amino-1-(5''-phospho-D-ribosyl)-4-imidazolecarboxamide; Penicillin; Phosphate
   cofactors: Adenosine 5-O-(3-thiotriphosphate); UTP
26. 2 ATP + H2O + L-Glutamine + Hydrogencarbonate <-> 2 ADP + Phosphate + L-Glutamate + Carbamoyl phosphate
   carbamoyl-phosphate synthase (ammonia) (EC 6.3.4.16): Mus musculus Cps1 (Q8C196)
   carbamoyl-phosphate synthase (glutamine-hydrolysing) (EC 6.3.5.5): Bacillus subtilis pyrAA (P25993), pyrAB (P25994); Escherichia coli carB (P00968), carA (P0A6F1); Geobacillus stearothermophilus; Mesocricetus auratus CAD (P08955)
   activators (+): 5-Phospho-alpha-D-ribose 1-diphosphate; GTP; K+; Mg2+
   inhibitors (-): UTP
   cofactors: Mg2+
27. ATP + H2O + L-Glutamine + UTP <-> ADP + Phosphate + L-Glutamate + CTP
   CTP synthase (EC 6.3.4.2): Escherichia coli pyrG (P0A7E5); Lactococcus lactis pyrG (Q9CI75); Lactococcus lactis subsp. cremoris pyrG (O87761); Lactococcus lactis subsp. lactis pyrG (Q9CI75); Mycobacterium tuberculosis pyrG (P9WHK7); Saccharomyces cerevisiae URA7 (P28274)
   activators (+): GTP
   inhibitors (-): 1,1-Dioxo-5-methyl-N-(4-nitrophenyl)thiophene-2-carboxamide
   cofactors: Mg2+
28. H2O + 2',3'-Cyclic CMP <-> Cytidine 3'-phosphate
   pancreatic ribonuclease (EC 4.6.1.18): Balaenoptera physalus; Bos taurus SRN (P00669), RNASE1 (P61823); Equus caballus RNASE1 (P00674); Sus scrofa RNASE1 (P00671)
29. H2O + 5-Methylcytosine <-> Thymine + NH3
30. Diphosphate + Orotidine 5'-phosphate <-> 5-Phospho-alpha-D-ribose 1-diphosphate + Orotate
   orotate phosphoribosyltransferase (EC 2.4.2.10): Phaseolus vulgaris; Saccharomyces cerevisiae; Salmonella typhimurium pyrE (P08870)
   activators (+): Mg2+
   inhibitors (-): Anthranilate; Arabinose 5-phosphate; Dihydroorotate; Erythrose-4-phosphate; Fructose 1-phosphate; Fructose 6-phosphate; Nicotinate; Phosphate; Ribose 5-phosphate
31. Orotidine 5'-phosphate <-> CO2 + UMP
   orotidine-5'-phosphate decarboxylase (EC 4.1.1.23): Escherichia coli pyrF (P08244); Rattus norvegicus; Saccharomyces cerevisiae URA3 (P03962)
   inhibitors (-): 1-Ribosyloxipurinol 5'-phosphate; 3-Ribosylxanthine 5'-phosphate; 6-Azauridine 5'-phosphate; 6-Hydroxyuridine-5'-phosphate; 7-Ribosyloxipurinol 5'-phosphate; XMP
32. Phosphate + 5-Fluorouridine <-> D-Ribose 1-phosphate + 5-FU
   uridine phosphorylase (EC 2.4.2.3): Homo sapiens UPP2 (O95045), UPP1 (Q16831); Mus musculus Upp2 (Q8CGR7)
   thymidine phosphorylase (EC 2.4.2.4): Homo sapiens TYMP (P19971); Mus musculus Tymp (Q99N42)
33. ATP + H2O + UTP + L-gamma-Glutamyl hydrazide <-> ADP + Phosphate + L-Glutamate + N4-Amino-CTP
   CTP synthase (EC 6.3.4.2): Escherichia coli
34. H2O + L-gamma-Glutamyl hydrazide <-> L-Glutamate + Hydrazine
   CTP synthase (EC 6.3.4.2): Escherichia coli
35. L-Aspartate + Carbamoyl phosphate <-> Phosphate + N-Carbamoyl-L-aspartate
   aspartate carbamoyltransferase (EC 2.1.3.2): Bacillus subtilis pyrB (P05654); Enterococcus faecalis pyrB (Q9L4T8); Escherichia coli pyrB (P0A786); Mesocricetus auratus CAD (P08955)
   activators (+): Acetate
   inhibitors (-): 2,2-Dimethylsuccinate; Cl-; Diphosphate; Fumarate; Malate; Maleate; Succinate; Tris acetate; meso-Tartrate
36. H2O + 5,6-Dihydrouracil <-> N-Carbamoyl-beta-alanine
   dihydropyrimidinase (EC 3.5.2.2): Blastobacter sp.; Pseudomonas aeruginosa dht (Q9I676); Rattus norvegicus; Saccharomyces kluyveri PYD2 (Q9P903)
   activators (+): Ca2+; Cd2+; Co2+; Mg2+; Mn2+; Ni2+; Zn2+
   inhibitors (-): (+)-Dihydromyricetin; Myricetin
   cofactors: Co2+
37. NAD+ + 5,6-Dihydrouracil <-> NADH + H+ + Uracil
   dihydropyrimidine dehydrogenase (NAD+) (EC 1.3.1.1): Escherichia coli preA (P25889), preT (P76440); Rattus norvegicus
38. NADP+ + 5,6-Dihydrouracil <-> H+ + Uracil + NADPH
   dihydropyrimidine dehydrogenase (NADP+) (EC 1.3.1.2): Rattus norvegicus Dpyd (O89000)
   cofactors: FAD; Fe2+
39. H2O + Trimetaphosphate <-> Triphosphate
40. Thymidine + Base <-> Thymine + 2-Deoxy-D-ribosyl-base
41. ADP + 2'-Deoxy-5-hydroxymethylcytidine-5'-diphosphate <-> ATP + 2'-Deoxy-5-hydroxymethylcytidine 5'-phosphate
42. ATP + 2'-Deoxy-5-hydroxymethylcytidine-5'-diphosphate <-> ADP + 2'-Deoxy-5-hydroxymethylcytidine-5'-triphosphate
43. Phosphate + 5-Fluorodeoxyuridine <-> 2-Deoxy-D-ribose 1-phosphate + 5-FU
   uridine phosphorylase (EC 2.4.2.3): Homo sapiens UPP2 (O95045), UPP1 (Q16831); Mus musculus Upp2 (Q8CGR7)
   thymidine phosphorylase (EC 2.4.2.4): Homo sapiens TYMP (P19971); Mus musculus Tymp (Q99N42)
44. Ubiquinone + L-Dihydroorotate 6'-methylester <-> Ubiquinol + Orotate 6'-methylester
   dihydroorotate dehydrogenase (quinone) (EC 1.3.5.2): Bos taurus
45. ATP + Cytarabine <-> ADP + 1-beta-D-Arabinofuranosylcytosine 5'-monophosphate
   deoxycytidine kinase (EC 2.7.1.74): Homo sapiens TK2 (O00142), DCK (P27707); Macaca fascicularis; Mus musculus
   deoxynucleoside kinase (EC 2.7.1.145): Drosophila melanogaster dnk (Q9XZT6)
46. dATP + Uridine <-> UMP + dADP
47. dATP + Cytidine <-> CMP + dADP
48. ITP + Uridine <-> IDP + UMP
49. ITP + Cytidine <-> CMP + IDP
50. H+ + NADPH + 3-Oxopropanoate <-> NADP+ + 3-Hydroxypropanoate
   alcohol dehydrogenase (NADP+) (EC 1.1.1.2): Sus scrofa
   Succinic semialdehyde reductase (EC 1.1.1.n11): Metallosphaera sedula
51. H2O + L-6-Thiodihydroorotate <-> N-Carbamoyl-L-aspartate
   dihydroorotase (EC 3.5.2.3): Escherichia coli pyrC (P05020)
52. H2O + UDP-D-glucose <-> alpha-D-Glucose 1-phosphate + UMP
53. H2O + UDPglucose <-> UMP + D-Glucose 1-phosphate
   nucleoside-triphosphate diphosphatase (EC 3.6.1.9): Hordeum vulgare sagppase (Q9AVV7); Rattus norvegicus Enpp3 (P97675)
   UDP-sugar diphosphatase (EC 3.6.1.45): Sus scrofa
54. ATP + dCDP <-> ADP + dCTP
   nucleoside-diphosphate kinase (EC 2.7.4.6): Homo sapiens; Pisum sativum ndpk (Q9SP13); Saccharomyces cerevisiae YNK1 (P36010)
   cofactors: Mg2+
55. H2O + dCDP <-> Phosphate + dCMP
   8-oxo-dGTP diphosphatase (EC 3.6.1.55): Escherichia coli mutT (P08337)
   cofactors: Mg2+
56. H2O + Oxidized thioredoxin + dCDP <-> CDP + Reduced thioredoxin
   ribonucleoside-triphosphate reductase (EC 1.17.4.2): Escherichia coli nrdD (P28903); Lactobacillus leichmannii
57. ATP + UTP + Hydroxylamine <-> ADP + Phosphate + N4-Hydroxyl-CTP
   CTP synthase (EC 6.3.4.2): Escherichia coli; Lactococcus lactis subsp. lactis pyrG (Q9CI75)
   inhibitors (-): GTP; L-Glutamine
58. H2O + 5-Methylbarbiturate <-> Urea + Methylmalonate
59. 2 H2O + Barbiturate <-> Urea + Malonate
60. H2O + Uridine 3'-phosphate <-> Phosphate + Uridine
   acid phosphatase (EC 3.1.3.2): Escherichia coli; Lupinus luteus
   nucleotidase (EC 3.1.3.31): Homo sapiens; Rattus norvegicus
   activators (+): Mg2+
61. H2O + 3-Ureidoisobutyrate <-> CO2 + NH3 + 3-Aminoisobutanoate
   beta-ureidopropionase (EC 3.5.1.6): Zea mays B4FSZ8
62. ATP + UMP <-> ADP + UDP
   UMP/CMP kinase (EC 2.7.4.14): Dictyostelium discoideum pyrK (P20425); Escherichia coli; Homo sapiens CMPK1 (P30085), CMPK2 (Q5EBM0)
   UMP kinase (EC 2.7.4.22): Bacillus subtilis pyrH (O31749); Escherichia coli pyrH (P0A7E9); Haemophilus influenzae pyrH (P43890); Neisseria meningitidis pyrH (P65932); Staphylococcus aureus pyrH (Q2FZ22); Streptococcus pneumoniae pyrH (Q97R83)
   guanylate kinase (EC 2.7.4.8): Arabidopsis thaliana GK-1 (P93757)
   (d)CMP kinase (EC 2.7.4.25): Escherichia coli cmk (P0A6I0); Mycobacterium tuberculosis cmk (P9WPA9)
   activators (+): 1,4-Dithiothreitol; GMP-PNP; GTP
   inhibitors (-): CMP; P1-(Adenosine-5')-P5-(uridine-5')-pentaphosphate; UTP
   cofactors: Mg2+; Mn2+
63. H2O + UMP <-> Phosphate + Uridine
   5'-nucleotidase (EC 3.1.3.5): Bos taurus NT5E (Q05927); Escherichia coli; Helicobacter pylori hppA (Q6UC93); Homo sapiens; Rattus norvegicus
   enzyme (EC ): Drosophila melanogaster cN-IIIB (Q9W197); Homo sapiens NT5C3B (Q969T7)
   pseudouridine 5'-phosphatase (EC 3.1.3.96): Homo sapiens PUDP (Q08623)
   acid phosphatase (EC 3.1.3.2): Escherichia coli; Salmonella typhimurium phoN (P26976), aphA (P58683)
   activators (+): Cu2+
   cofactors: Mg2+
64. Diphosphate + UMP <-> Uracil + 5-Phospho-alpha-D-ribose 1-diphosphate
   uracil phosphoribosyltransferase (EC 2.4.2.9): Arabidopsis thaliana UPP (Q9M336); Bacillus subtilis pyrR (P39765); Escherichia coli upp (P0A8F0); Toxoplasma gondii uprt (Q26998)
   activators (+): GTP
   inhibitors (-): 5-FU; UDP; UTP
   cofactors: Mg2+
65. H2O + UTP <-> Phosphate + UDP
   acid phosphatase (EC 3.1.3.2): Homo sapiens ACP5 (P13686); Musa acuminata
   nucleoside-triphosphatase (EC 3.6.1.15): Bacteriophage phi-13; Bacteriophage phi-6 P4 (P11125); Bacteriophage phi-8; Homo sapiens NTPCR (Q9BSD7); SARS coronavirus
   apyrase (EC 3.6.1.5): Homo sapiens ENTPD3 (O75355), ENTPD1 (P49961), ENTPD2 (Q9Y5L3); Mus musculus Entpd2 (O55026), Entpd1 (P55772), Entpd3 (Q8BFW6), Entpd8 (Q8K0L2); Rattus norvegicus Entpd8 (Q5DRK1)
   RNA helicase (EC 3.6.4.13): Bamboo mosaic virus O37174
   cofactors: Ca2+; Mg2+
66. H2O + UTP <-> Diphosphate + UMP
   dUTP diphosphatase (EC 3.6.1.23): Leishmania major O15826
   nucleoside-triphosphate diphosphatase (EC 3.6.1.9): Mus musculus Enpp1 (P06802); Rattus norvegicus
   ATP diphosphatase (EC 3.6.1.8): Mycobacterium smegmatis; Mycobacterium tuberculosis
67. UTP + RNA <-> Diphosphate + RNA
   RNA-directed RNA polymerase (EC 2.7.7.48): SARS-CoV-2 rep (P0DTD1)
   polynucleotide adenylyltransferase (EC 2.7.7.19): Homo sapiens
68. ATP + UTP + Hydrazine <-> ADP + Phosphate + N4-Amino-CTP
   CTP synthase (EC 6.3.4.2): Escherichia coli
69. UTP + Uridine <-> UDP + UMP
70. UTP + Cytidine <-> UDP + CMP
71. ATP + NH3 + UTP <-> ADP + Phosphate + CTP
   CTP synthase (EC 6.3.4.2): Bos taurus; Escherichia coli pyrG (P0A7E5); Lactococcus lactis pyrG (Q9CI75); Lactococcus lactis subsp. cremoris pyrG (O87761); Lactococcus lactis subsp. lactis pyrG (Q9CI75)
   inhibitors (-): (S)-1-Pyrroline-5-carboxylate; 2',3'-Dialdehyde adenosine 5'-triphosphate; GTP
   cofactors: Mg2+
72. AMP + UTP <-> ADP + UDP
73. H2O + CMP <-> Phosphate + Cytidine
   5'-nucleotidase (EC 3.1.3.5): Bos taurus NT5E (Q05927); Helicobacter pylori hppA (Q6UC93); Homo sapiens NT5C3A (Q9H0P0); Rattus norvegicus Nt5c3b (Q6AYP7)
   enzyme (EC ): Drosophila melanogaster cN-IIIB (Q9W197); Homo sapiens NT5C3B (Q969T7)
   Phosphoric monoester hydrolases (EC 3.1.3): Mus musculus Mdp1 (Q9D967)
   acid phosphatase (EC 3.1.3.2): Escherichia coli aphA (P0AE22)
   activators (+): Cu2+; Mg2+; Na+
   cofactors: Mg2+
74. H2O + CMP <-> Cytosine + D-Ribose 5-phosphate
75. ATP + CMP <-> ADP + CDP
   UMP/CMP kinase (EC 2.7.4.14): Dictyostelium discoideum pyrK (P20425); Escherichia coli; Homo sapiens CMPK1 (P30085)
   guanylate kinase (EC 2.7.4.8): Arabidopsis thaliana GK-1 (P93757)
   (d)CMP kinase (EC 2.7.4.25): Escherichia coli cmk (P0A6I0); Mycobacterium tuberculosis cmk (P9WPA9)
   adenylate kinase (EC 2.7.4.3): Homo sapiens AK7 (Q96M32), AK8 (Q96MA6)
   nucleoside-phosphate kinase (EC 2.7.4.4): Homo sapiens
   activators (+): 1,4-Dithiothreitol
   inhibitors (-): dCMP
   cofactors: Mg2+
76. ATP + dTMP <-> ADP + dTDP
   dTMP kinase (EC 2.7.4.9): Escherichia coli tmk (P0A720); Mycobacterium tuberculosis tmk (P9WKE1)
   inhibitors (-): 3'-Azido-3'-deoxythymidine-monophosphate; 5-Methyl-dCMP
77. H2O + dTMP <-> Phosphate + Thymidine
   Phosphoric monoester hydrolases (EC 3.1.3): Homo sapiens NT5C (Q8TCD5), NT5M (Q9NPB1); Mus musculus Nt5c (Q9JM14)
   5'-nucleotidase (EC 3.1.3.5): Escherichia coli; Helicobacter pylori hppA (Q6UC93); Rattus norvegicus Nt5c3b (Q6AYP7)
   nucleotidase (EC 3.1.3.31): Rattus norvegicus
   5'-deoxynucleotidase (EC 3.1.3.89): Saccharomyces cerevisiae YGK1 (P53144)
   activators (+): Cu2+; Mg2+; Na+
   cofactors: Co2+
78. Carbamoyl phosphate <-> Cyclic amidines
79. CTP + RNA <-> Diphosphate + RNA
   RNA-directed RNA polymerase (EC 2.7.7.48): SARS-CoV-2 rep (P0DTD1)
80. H2O + CTP <-> Phosphate + CDP
   acid phosphatase (EC 3.1.3.2): Homo sapiens ACP5 (P13686); Musa acuminata
   nucleoside-triphosphatase (EC 3.6.1.15): Homo sapiens NTPCR (Q9BSD7); SARS coronavirus
   Metalloendopeptidases (EC 3.4.24): Escherichia coli ftsH (P0AAI3)
   Phosphoric monoester hydrolases (EC 3.1.3): Escherichia coli cca (P06961)
   In phosphorous-containing anhydrides (EC 3.6.1): Escherichia coli rsgA (P39286)
   adenosinetriphosphatase (EC 3.6.1.3): Methanocaldococcus jannaschii pan (Q58576)
   RNA helicase (EC 3.6.4.13): Bamboo mosaic virus O37174
   activators (+): Ni2+
   cofactors: Mg2+
81. H2O + CTP <-> Diphosphate + CMP
   In phosphorous-containing anhydrides (EC 3.6.1): Arabidopsis thaliana NUDT1 (Q9CA40)
   nucleoside-triphosphate diphosphatase (EC 3.6.1.9): Methanocaldococcus jannaschii MJ0226 (Q57679); Mus musculus Enpp1 (P06802)
   (d)CTP diphosphatase (EC 3.6.1.65): Escherichia coli
   ATP diphosphatase (EC 3.6.1.8): Mycobacterium smegmatis
   cofactors: Mg2+
82. H2O + CTP <-> NH3 + UTP
83. H2O + Cytidine 3'-phosphate <-> Phosphate + Cytidine
   acid phosphatase (EC 3.1.3.2): Escherichia coli aphA (P0AE22)
   3'-nucleotidase (EC 3.1.3.6): Escherichia coli
84. Uracil + 5-Phospho-alpha-D-ribose 1-diphosphate <-> Diphosphate + Uridine 5'-phosphate
   uracil phosphoribosyltransferase (EC 2.4.2.9): Escherichia coli; Lactobacillus gasseri; Pisum sativum
   orotate phosphoribosyltransferase (EC 2.4.2.10): Salmonella typhimurium
   activators (+): GTP; Reduced glutathione
   cofactors: Mg2+
85. H2O + N-Carbamoyl-beta-alanine <-> CO2 + NH3 + beta-Alanine
   beta-ureidopropionase (EC 3.5.1.6): Arabidopsis thaliana PYD3 (Q8H183); Homo sapiens UPB1 (Q9UBR1); Rattus norvegicus Upb1 (Q03248); Zea mays B4FSZ8
   inhibitors (-): (R)-2-Phenylpropionic acid; (RS)-2-(2,6-Dinitrophenoxy)-propionic acid; (RS)-2-Benzylpropionic acid; (S)-2-Phenylpropionic acid; 5-Aminolevulinate; Butanoate; Cyclopropane carboxylic acid; Isobutanoate; Phenylpropanoate; Propanoate
86. Uracil + D-Ribose 5-phosphate <-> H2O + Pseudouridine 5'-phosphate
   pseudouridylate synthase (EC 4.2.1.70): Escherichia coli psuG (P33025)
   cofactors: Mn2+
87. H2O + dCTP <-> dCMP + Diphosphate
   In phosphorous-containing anhydrides (EC 3.6.1): Arabidopsis thaliana NUDT1 (Q9CA40)
   dUTP diphosphatase (EC 3.6.1.23): Leishmania major O15826
   8-oxo-dGTP diphosphatase (EC 3.6.1.55): Escherichia coli mutT (P08337)
   (d)CTP diphosphatase (EC 3.6.1.65): Escherichia coli
   ATP diphosphatase (EC 3.6.1.8): Mycobacterium smegmatis
   cofactors: Mg2+
88. 2 H2O + dCTP <-> Diphosphate + NH3 + dUMP
   dCTP deaminase (dUMP-forming) (EC 3.5.4.30): Methanocaldococcus jannaschii dcd (Q57872)
   inhibitors (-): dTTP; dUTP
89. H2O + dCTP <-> NH3 + dUTP
90. H2O + Oxidized thioredoxin + dCTP <-> CTP + Reduced thioredoxin
   ribonucleoside-triphosphate reductase (EC 1.17.4.2): Euglena gracilis rnr (Q2PDF6); Lactobacillus leichmannii rtpR (Q59490); Lactococcus lactis subsp. cremoris Q9ZAX5, nrdD (Q9ZAX6)
   activators (+): ATP; dATP; dGTP
   inhibitors (-): dTTP
   cofactors: Coenzyme B12
91. Uridine + dCTP <-> UMP + dCDP
92. Cytidine + dCTP <-> CMP + dCDP
93. dCTP + DNA <-> Diphosphate + DNA
   DNA-directed DNA polymerase (EC 2.7.7.7): Bacteriophage RB69 43 (Q38087); Escherichia coli; Homo sapiens; Saccharomyces cerevisiae
   RNA-directed DNA polymerase (EC 2.7.7.49): Human immunodeficiency virus gag-pol (P03366)
   inhibitors (-): beta-L-2',3'-Dideoxy-3'-thiacytidine-triphosphate
94. ATP + dCMP <-> ADP + dCDP
   UMP/CMP kinase (EC 2.7.4.14): Dictyostelium discoideum; Escherichia coli; Homo sapiens CMPK1 (P30085)
   (d)CMP kinase (EC 2.7.4.25): Escherichia coli cmk (P0A6I0); Mycobacterium tuberculosis cmk (P9WPA9)
   activators (+): 1,4-Dithiothreitol
   inhibitors (-): CMP
   cofactors: Mg2+
95. H2O + dCMP <-> Phosphate + 2'-Deoxycytidine
   5'-nucleotidase (EC 3.1.3.5): Bos taurus; Escherichia coli; Homo sapiens
   acid phosphatase (EC 3.1.3.2): Escherichia coli aphA (P0AE22)
   5'-deoxynucleotidase (EC 3.1.3.89): Saccharomyces cerevisiae YGK1 (P53144)
   cofactors: Co2+
96. H2O + dCMP <-> NH3 + dUMP
   dCMP deaminase (EC 3.5.4.12): Homo sapiens DCTD (P32321)
   activators (+): dCTP
   inhibitors (-): 2'-beta-D-deoxyribose pyrimidin-2-one 5'-phosphate; dTTP
97. H2O + CDP <-> Phosphate + CMP
   acid phosphatase (EC 3.1.3.2): Homo sapiens ACP5 (P13686)
   Phosphoric monoester hydrolases (EC 3.1.3): Escherichia coli cca (P06961)
   activators (+): Ni2+
98. ATP + CDP <-> ADP + CTP
   nucleoside-diphosphate kinase (EC 2.7.4.6): Acanthamoeba polyphaga mimivirus NDK (Q5UQL3); Homo sapiens; Rattus norvegicus Nme2 (P19804), Nme1 (Q05982); Saccharomyces cerevisiae YNK1 (P36010)
   cofactors: Mg2+
99. NADP+ + Reduced thioredoxin <-> H+ + NADPH + Oxidized thioredoxin
   thioredoxin-disulfide reductase (EC 1.8.1.9): Escherichia coli trxB (P0A9P4); Methanosarcina acetivorans MA_4683 (Q8TR15), MA_1368 (Q8TR16); Mus musculus Txnrd3 (Q99MD6), Txnrd1 (Q9JMH6); Plasmodium falciparum TRXR (Q25861); Pseudomonas fluorescens Q93HX6; Rattus norvegicus Txnrd1 (O89049); Solanum lycopersicum
   inhibitors (-): 1-(2-Chlorophenyl)-5-(N-dimethylamino)-pent-2-en-3-one
   cofactors: FAD
100. Phosphate + Uridine <-> Uracil + alpha-D-Ribose 1-phosphate
   uridine phosphorylase (EC 2.4.2.3): Mus musculus Upp2 (Q8CGR7)
   inhibitors (-): 5-Azauracil
101. Phosphate + Uridine <-> Uracil + D-Ribose 1-phosphate
   uridine phosphorylase (EC 2.4.2.3): Homo sapiens UPP2 (O95045), UPP1 (Q16831); Mus musculus Upp2 (Q8CGR7)
   thymidine phosphorylase (EC 2.4.2.4): Homo sapiens TYMP (P19971); Mus musculus Tymp (Q99N42)
102. H2O + Uridine <-> Uracil + D-Ribose
   uridine nucleosidase (EC 3.2.2.3): Saccharomyces cerevisiae URH1 (Q04179)
103. Uridine + dTTP <-> UMP + dTDP
104. ATP + Uridine <-> ADP + UMP
   uridine kinase (EC 2.7.1.48): Homo sapiens UCK1 (Q9HA47); Mus musculus Uck1 (P52623)
105. GTP + Uridine <-> GDP + UMP
106. Uridine + dUTP <-> UMP + dUDP
107. H2O + UDP <-> Phosphate + UMP
   acid phosphatase (EC 3.1.3.2): Homo sapiens ACP5 (P13686)
   apyrase (EC 3.6.1.5): Homo sapiens ENTPD3 (O75355), ENTPD1 (P49961); Mus musculus Entpd1 (P55772), Entpd3 (Q8BFW6), Entpd8 (Q8K0L2); Rattus norvegicus Entpd8 (Q5DRK1)
   nucleoside-diphosphatase (EC 3.6.1.6): Rattus norvegicus Cant1 (Q8K4Y7)
   cofactors: Ca2+
108. ATP + UDP <-> ADP + UTP
   nucleoside-diphosphate kinase (EC 2.7.4.6): Acanthamoeba polyphaga mimivirus NDK (Q5UQL3); Rattus norvegicus Nme2 (P19804), Nme1 (Q05982); Saccharomyces cerevisiae YNK1 (P36010)
   enzyme (EC ): Saccharomyces cerevisiae
   cofactors: Mg2+
109. Phosphate + RNA <-> UDP + RNA
110. Phosphate + RNA <-> CDP + RNA
111. ATP + Cytidine <-> ADP + CMP
   uridine kinase (EC 2.7.1.48): Arabidopsis thaliana UKL3 (Q8VYB2), UKL1 (Q9FKS0), UKL2 (Q9LK34); Homo sapiens UCK1 (Q9HA47)
   deoxycytidine kinase (EC 2.7.1.74): Homo sapiens DCK (P27707)
   inhibitors (-): 5-Azacytidine
112. Phosphate + Cytidine <-> Cytosine + D-Ribose 1-phosphate
113. H2O + Cytidine <-> Cytosine + D-Ribose
114. H2O + Cytidine <-> NH3 + Uridine
   cytidine deaminase (EC 3.5.4.5): Homo sapiens CDA (P32320)
115. Cytidine + dUTP <-> CMP + dUDP
116. Phosphate + Cytidine <-> Cytosine + alpha-D-Ribose 1-phosphate
117. GTP + Cytidine <-> GDP + CMP
118. Cytidine + dTTP <-> CMP + dTDP
119. H2O + Cytosine <-> Uracil + NH3
120. ATP + dTDP <-> ADP + dTTP
   nucleoside-diphosphate kinase (EC 2.7.4.6): Acanthamoeba polyphaga mimivirus NDK (Q5UQL3); Homo sapiens; Pisum sativum ndpk (Q9SP13); Saccharomyces cerevisiae YNK1 (P36010)
   inhibitors (-): Theophylline
   cofactors: Mg2+
121. H2O + dTDP <-> Phosphate + dTMP
   8-oxo-dGTP diphosphatase (EC 3.6.1.55): Escherichia coli mutT (P08337)
   cofactors: Mg2+
122. Phosphate + Thymidine <-> Thymine + 2-Deoxy-D-ribose 1-phosphate
   uridine phosphorylase (EC 2.4.2.3): Homo sapiens UPP2 (O95045), UPP1 (Q16831); Mus musculus Upp2 (Q8CGR7)
   thymidine phosphorylase (EC 2.4.2.4): Homo sapiens TYMP (P19971); Mus musculus Tymp (Q99N42)
123. ATP + Thymidine <-> ADP + dTMP
   thymidine kinase (EC 2.7.1.21): Dictyostelium discoideum thyB (Q27564); Epstein-Barr virus; Homo sapiens TK2 (O00142), TK1 (P04183); Human herpesvirus 1 TK (Q9QNF7); Mus musculus Tk1 (P04184), Tk2 (Q9R088); Rattus norvegicus Tk1 (P27158); Staphylococcus aureus tdk (Q0H0G9); Thermotoga maritima tdk (Q9WYN2); Vaccinia virus OPG101 (P68563)
   deoxynucleoside kinase (EC 2.7.1.145): Bombyx mori Q9BKL3; Drosophila melanogaster dnk (Q9XZT6); Xenopus laevis tk2.S (Q8UVZ9)
   deoxyadenosine kinase (EC 2.7.1.76): Dictyostelium discoideum dak (Q54YL2)
   inhibitors (-): 1-(2-Deoxy-2-fluoro-beta-D-arabinofuranosyl)-5-iodouracil; 1-beta-D-Arabinofuranosylthymine; 1-beta-D-Arabinofuranosyluracil; 2',2'-Difluorodeoxycytidine; 2',2'-Difluorodeoxyguanosine; 2',3'-Didehydro-2',3'-dideoxythymidine; 2',3'-Dideoxythymidine; 2'-Deoxycytidine; 2'-Deoxyuridine; 3'-Azido-2',3'-dideoxythymidine; 3'-Fluoro-2',3'-dideoxythymidine; 5-Fluoro-2'-deoxyuridine; 5-Fluorodeoxyuridine; Cytarabine; Deoxyadenosine; Deoxyguanosine; E-5-(2-Bromovinyl)-1-beta-D-arabinofuranosyluracil; E-5-(2-Bromovinyl)-2'-deoxyuridine; Ganciclovir; North-Methanocarbathymine; P1-(Adenosine-5')-P5-(thymidine-5')-hexaphosphate; P1-(Adenosine-5')-P5-(thymidine-5')-pentaphosphate; P1-(Adenosine-5')-P5-(thymidine-5')-tetraphosphate; P1-(Adenosine-5')-P5-(thymidine-5')-triphosphate; Stavudine; Zalcitabine; Zidovudine; dCTP; dTDP; dTTP
   cofactors: Mg2+
124. ATP + dUMP <-> ADP + dUDP
   UMP/CMP kinase (EC 2.7.4.14): Escherichia coli; Homo sapiens CMPK1 (P30085), CMPK2 (Q5EBM0)
   dTMP kinase (EC 2.7.4.9): Mycobacterium tuberculosis tmk (P9WKE1)
   activators (+): 1,4-Dithiothreitol
125. H2O + dUMP <-> Phosphate + 2'-Deoxyuridine
   Phosphoric monoester hydrolases (EC 3.1.3): Homo sapiens NT5C (Q8TCD5), NT5M (Q9NPB1); Mus musculus Nt5c (Q9JM14)
   5'-nucleotidase (EC 3.1.3.5): Escherichia coli; Homo sapiens NT5C (Q8TCD5), NT5M (Q9NPB1); Mus musculus Nt5m (Q8VCE6), Nt5c (Q9JM14); Rattus norvegicus
   nucleotidase (EC 3.1.3.31): Rattus norvegicus
   acid phosphatase (EC 3.1.3.2): Escherichia coli
   activators (+): Mg2+
   inhibitors (-): (+/-)-1-trans-(2-Phosphonomethoxycyclopentyl)uracil; (S)-1-[2'-deoxy-3',5'-O-(1-phosphono)benzylidene-beta-D-threo-pentofyranosyl]thymine
126. H2O + dUTP <-> Phosphate + dUDP
   nucleoside-triphosphatase (EC 3.6.1.15): SARS coronavirus
127. H2O + dUTP <-> Diphosphate + dUMP
   dUTP diphosphatase (EC 3.6.1.23): Acholeplasma laidlawii; Dictyostelium discoideum dut (Q54BW5); Homo sapiens DUT (P33316); Leishmania major O15826; Methanocaldococcus jannaschii dut (Q58502)
   ATP diphosphatase (EC 3.6.1.8): Escherichia coli; Mycobacterium smegmatis; Mycobacterium tuberculosis
   activators (+): Mg2+
   inhibitors (-): Cu2+; alpha-beta-Imido-dUTP; dUMP
   cofactors: Mg2+
128. H2O + Oxidized thioredoxin + dUTP <-> UTP + Reduced thioredoxin
129. dTTP + DNA <-> Diphosphate + DNA
   DNA-directed DNA polymerase (EC 2.7.7.7): Bacteriophage RB69 43 (Q38087); Escherichia coli; Homo sapiens POLL (Q9UGP5); Saccharomyces cerevisiae
   RNA-directed DNA polymerase (EC 2.7.7.49): Human immunodeficiency virus gag-pol (P03366)
   activators (+): Mg2+; Mn2+; PCNA
   inhibitors (-): 3'-Azido-3'-deoxythymidine-triphosphate
130. H2O + 2'-Deoxycytidine <-> NH3 + 2'-Deoxyuridine
   cytidine deaminase (EC 3.5.4.5): Homo sapiens CDA (P32320)
   inhibitors (-): 1-[3,4-dihydroxy-5-(hydroxymethyl)oxolan-2-yl]-4-hydroxy-1,3-diazinan-2-one; 5-Fluorozebularine; 6-[3,5(Cytidyl)acryloylamino] hexanoic acid; Uridine
131. ATP + 2'-Deoxycytidine <-> ADP + dCMP
   deoxycytidine kinase (EC 2.7.1.74): Homo sapiens TK2 (O00142), DCK (P27707); Lactobacillus acidophilus Q7M0X4; Macaca fascicularis; Mus musculus Dck (P43346); Mycoplasma mycoides dGUOK (Q93IG4); Rattus norvegicus Dck (P48769)
   adenosine kinase (EC 2.7.1.20): Homo sapiens ADK (P55263)
   deoxynucleoside kinase (EC 2.7.1.145): Bombyx mori Q9BKL3; Drosophila melanogaster dnk (Q9XZT6); Xenopus laevis tk2.S (Q8UVZ9)
   deoxyadenosine kinase (EC 2.7.1.76): Staphylococcus aureus dak (Q0H0H0)
   thymidine kinase (EC 2.7.1.21): Homo sapiens TK2 (O00142); Human herpesvirus 1 TK (Q9QNF7); Mus musculus Tk2 (Q9R088)
   activators (+): Thymidine
   inhibitors (-): 1-(2-Deoxy-2-fluoro-beta-D-arabinofuranosyl)-5-iodouracil; 2',2'-Difluorodeoxycytidine; 2',2'-Difluorodeoxyguanosine; 2',3'-Dideoxythymidine; 2'-Deoxy-3'-thiacytidine; 2'-Deoxycytidine 5'-adenosine 5'''-P1,P4-tetraphosphate; 2'-Deoxyuridine; 2-Chloro-2'-deoxyadenosine; 3'-Azido-2',3'-dideoxythymidine; 5-Fluoro-2'-deoxyuridine; Cytarabine; Deoxyadenosine; Deoxyguanosine; E-5-(2-Bromovinyl)-1-beta-D-arabinofuranosyluracil; E-5-(2-Bromovinyl)-2'-deoxyuridine; Stavudine; Thymidine; UDP; Zalcitabine; dCTP; dTTP
   cofactors: Mg2+
132. H2O + Oxidized thioredoxin + dUDP <-> UDP + Reduced thioredoxin
133. ATP + dUDP <-> ADP + dUTP
   nucleoside-diphosphate kinase (EC 2.7.4.6): Acanthamoeba polyphaga mimivirus NDK (Q5UQL3); Saccharomyces cerevisiae YNK1 (P36010)
   cofactors: Mg2+
134. H2O + dTTP <-> dTMP + Diphosphate
   In phosphorous-containing anhydrides (EC 3.6.1): Arabidopsis thaliana NUDT1 (Q9CA40)
   dUTP diphosphatase (EC 3.6.1.23): Leishmania major O15826
   8-oxo-dGTP diphosphatase (EC 3.6.1.55): Arabidopsis thaliana NUDT1 (Q9CA40); Escherichia coli mutT (P08337)
   ATP diphosphatase (EC 3.6.1.8): Mycobacterium smegmatis; Mycobacterium tuberculosis
   cofactors: Mg2+
135. H2O + dTTP <-> Phosphate + dTDP
136. ATP + 2'-Deoxyuridine <-> ADP + dUMP
   thymidine kinase (EC 2.7.1.21): Homo sapiens TK2 (O00142), TK1 (P04183)
   inhibitors (-): 2'-Deoxycytidine; 3'-Azido-2',3'-dideoxythymidine; 5-Fluorodeoxyuridine; Thymidine
137. Phosphate + 2'-Deoxyuridine <-> Uracil + 2-Deoxy-D-ribose 1-phosphate
   uridine phosphorylase (EC 2.4.2.3): Homo sapiens UPP2 (O95045), UPP1 (Q16831); Mus musculus Upp2 (Q8CGR7)
   thymidine phosphorylase (EC 2.4.2.4): Homo sapiens TYMP (P19971); Mus musculus Tymp (Q99N42)